# formate dehydrogenase (cytochrome)
EC 1.2.2.1
Class: Oxidoreductases > Acting on the aldehyde or oxo group of donors > With a cytochrome as acceptor
Systematic name: formate:ferricytochrome-b1 oxidoreductase
Also called: formate dehydrogenase; formate:cytochrome b1 oxidoreductase

[Reaction]
formate + 2 ferricytochrome b1 = CO2 + 2 ferrocytochrome b1 + 2 H+

[Reactions in KEGG]
Formate + 2 Ferricytochrome b1 <=> CO2 + 2 Ferrocytochrome b1 + 2 H+ (R03146)

[Substrates]
formate; ferricytochrome b1

[Products]
CO2; ferrocytochrome b1; H+

[Pathways]
Glyoxylate and dicarboxylate metabolism (map00630)
Metabolic pathways (map01100)

[History]
EC 1.2.2.1 created 1961

[References]
Gale EF. Formic dehydrogenase of Bacterium coli: its inactivation by oxygen and its protection in the bacterial cell. Biochem J 33:1012-27 (1939) PMID:16746983
